Pathway figure: Unleashing the potential of combining FGFR inhibitor and immune checkpoint blockade for FGF/FGFR signaling in tumor microenvironment
Paper: Unleashing the potential of combining FGFR inhibitor and immune checkpoint blockade for FGF/FGFR signaling in tumor microenvironment. Ruiwen Ruan, et al. Mol Cancer. 2023;22:60. PMC10039534, F2
Possible Homo sapiens genes, matched automatically to the figure's text: IFNG, IL2, TAM, FOXP3, B2M, GSK3B, GZMB, CXCL10, NEDD4
Possible Mus musculus genes, matched automatically to the figure's text: Ifng, Il2, Foxp3, ras, ap, Apk, Fgfr4, B2m, Gsk3b, Gzmb, Cxcl10, Nedd4

Caption: Effects of FGFR signaling on the TME. a.| FGF/FGFR promotes PD-1 expression and reduces IFNy and GZMB secretion by effector T cells, resulting in a decrease in anti-tumor immunity of T-cells. b.| FGF/FGFR promotes Treg cell survival by assisting IL-2-mediated STAT5 phosphorylation. FGF also promotes the M2-type polarization of TAMs. These functions of FGF/FGFR enhance immunosuppressive effects. c.| FGF/FGFR signaling directly inhibits MHC II expression via the RAS/MAPK pathway. At the same time, FGF/FGFR signaling also inhibited interferon-mediated expression of MHC I and PD-L1 and secretion of CXCL10 via SOSC1. In addition, FGF/FGFR signaling promotes PD-L1 expression through the JAK/STAT pathway and initiates PD-L1 transcription through the upregulation of YAP. d.| On the one hand, FGFR4 reduces PD-L1 degradation by promoting GSK3β phosphorylation at the Ser 9 site. On the other hand, FGFR1 promotes the degradation of ubiquitinated PD-L1 by promoting NEDD4 phosphorylation. IFN-y, interferon-γ; GZMB, granzyme B; TAM, tumor-associated macrophage; MHC, major histocompatibility complex; PD-L1, SOSC1, suppressor of cytokine signaling 1; GSK3β, glycogen synthase kinase 3 beta
